Organism: Homo sapiens
EC: 2.7.11.25
General function: Involved in magnesium ion binding
Specific function: Component of a protein kinase signal transduction cascade. Mediator of TRAF6 and TGF-beta signal transduction. Activates IKBKB and MAPK8 in response to TRAF6 signaling. Stimulates NF-kappa-B activation and the p38 MAPK pathway. In osmotic stress signaling, plays a major role in the activation of MAPK8/JNK, but not that of NF-kappa-B
Domains: Pkinase_Tyr (PF07714)

Associated metabolites
Magnesium; Adenosine triphosphate; ADP

Gene Ontology
Function: ion binding; protein kinase activity; protein serine/threonine kinase activity; receptor signaling protein serine/threonine kinase activity; map kinase kinase kinase activity; cation binding; adenyl nucleotide binding; purine nucleoside binding; nucleoside binding; kinase activity; transferase activity, transferring phosphorus-containing groups; adenyl ribonucleotide binding; atp binding; magnesium ion binding; transferase activity; protein binding; catalytic activity; binding; metal ion binding
Process: protein amino acid phosphorylation; metabolic process; regulation of biological process; cellular metabolic process; regulation of cellular process; signal transduction; phosphorylation; phosphorus metabolic process; phosphate metabolic process; biological regulation

References
PMID 14574404, PMID 14702039, PMID 15489334, PMID 18669648, PMID 19690332, PMID 18691976, PMID 19369195, PMID 17081983, PMID 18088087, PMID 19413330, PMID 12874243, PMID 9480845, PMID 8638164, PMID 10094049, PMID 10838074, PMID 11460167, PMID 12804775, PMID 12589052, PMID 16845370, PMID 16893890, PMID 17079228, PMID 17449468, PMID 17548520, PMID 19521662, PMID 19675569, PMID 16289117

Protein: Mitogen-activated protein kinase kinase kinase 7 (gene MAP3K7, UniProt O43318, HMDBP01334, locus 6q15); also called TGF-beta-activated kinase 1, Transforming growth factor-beta-activated kinase 1